Organism: Syntrophobacter fumaroxidans (strain DSM 10017 / MPOB)

Member: Glycerol-3-phosphate dehydrogenase [NAD(P)+], gene gpsA (Sfum_2691), UniProt A0LLR7, EC 1.1.1.94
  dihydroxyacetone phosphate + NADH + H(+) => sn-glycerol 3-phosphate + NAD(+) [RHEA:11092]
  dihydroxyacetone phosphate + NADPH + H(+) => sn-glycerol 3-phosphate + NADP(+) [RHEA:11096]
  Location: Cytoplasm
  Evidence for the pathway: by sequence model

Pathway: glycerophospholipid metabolism (membrane lipid metabolism) in Syntrophobacter fumaroxidans (strain DSM 10017 / MPOB).
